TFC6 (SGD:S000002770)
GO-CAM causal activity model. Organism: Saccharomyces cerevisiae S288C.

Annotated activities:
- TFC6 has RNA polymerase III general transcription initiation factor activity [sequence alignment: PMID 10906331]
- TFC6 acts in 5S class rRNA transcription by RNA polymerase III [direct assay: PMID 2183033]
- TFC6 acts in transcription by RNA polymerase III [genetic interaction: PMID 9418847]
Other statements:
- TFC6 (contributes to RNA polymerase III type 1 promoter sequence-specific DNA binding) [direct assay: PMID 2649882]
- TFC6 (contributes to RNA polymerase III type 2 promoter sequence-specific DNA binding) [direct assay: PMID 2404611]
- TFC6 (part of transcription factor TFIIIC complex) [direct assay: PMID 1474578]